Kidney Function - Ascending Limb of The Loop of Henle
Source: PathBank, through Pathway Commons. Organism: Homo sapiens.
Genes (13): ATP1A1, ATP1A2, ATP1A3, ATP1A4, ATP1B1, ATP1B2, ATP1B3, CLCNKA, CLIC2, FXYD2, HCN4, SLC12A1, SLC12A6
Small molecules (3): chloride; potassium(1+); sodium(1+)
These relations were computed from reaction records, so a cited paper may support only one of the underlying steps.

Network:
- Each of ATP1A1, ATP1A2, ATP1A3, ATP1A4, ATP1B1, ATP1B2, ATP1B3 catalyses a step that precedes the step catalysed by SLC12A1 [PMID 2430951, 2477373, 2559024, 2838329, 7629105, 8640224 and 17 more]; SLC12A6 [PMID 2430951, 2477373, 2559024, 2838329, 8663127, 8798450 and 20 more].
- CLCNKA catalyses a step that precedes the step catalysed by SLC12A1 [PMID 1315307, 1321750, 1379744, 1664410, 1849271, 2155780 and 51 more].
- CLIC2 catalyses a step that precedes the step catalysed by SLC12A1.
- FXYD2 catalyses a step that precedes the step catalysed by SLC12A1 [PMID 2430951, 2477373, 2559024, 2838329, 7629105, 8640224 and 11 more]; SLC12A6 [PMID 2430951, 2477373, 2559024, 2838329, 8663127, 8798450 and 13 more].
- HCN4 catalyses a step that precedes the step catalysed by SLC12A1 [PMID 7629105, 8640224, 9023774, 9230439, 9355073, 9452476 and 55 more]; SLC12A6.
- SLC12A1 catalyses a step that precedes the step catalysed by ATP1A1, ATP1A2, ATP1A3, ATP1A4, ATP1B1, ATP1B2, ATP1B3 [PMID 2430951, 2477373, 2559024, 2838329, 7629105, 8640224 and 15 more]; CLCNKA [PMID 1315307, 1321750, 1379744, 1664410, 1849271, 2155780 and 49 more]; CLIC2; FXYD2 [PMID 2430951, 2477373, 2559024, 2838329, 7629105, 8640224 and 9 more]; HCN4 [PMID 7629105, 8640224, 9023774, 9230439, 9452476, 9831708 and 53 more]; SLC12A6 [PMID 7629105, 8640224, 8663127, 10187864, 10347194, 10600773 and 7 more].
- SLC12A6 catalyses a step that precedes the step catalysed by ATP1A1, ATP1A2, ATP1A3, ATP1A4, ATP1B1, ATP1B2, ATP1B3 [PMID 2430951, 2477373, 2559024, 2838329, 8663127, 8798450 and 19 more]; FXYD2 [PMID 2430951, 2477373, 2559024, 2838329, 8663127, 8798450 and 12 more]; HCN4; SLC12A1 [PMID 7629105, 8640224, 8663127, 9355073, 9585600, 10187864 and 8 more].
- Each of ATP1A1, ATP1A2, ATP1A3, ATP1A4, ATP1B1, ATP1B2, ATP1B3 controls transport of the chemical sodium(1+) [PMID 2430951, 2477373, 2559024, 2838329, 8798450, 8918259 and 7 more]; potassium(1+) [PMID 2430951, 2477373, 2559024, 2838329, 8798450, 8833915 and 10 more].
- CLCNKA controls transport of the chemical chloride [PMID 1315307, 1321750, 1379744, 1664410, 1849271, 2155780 and 47 more].
- CLIC2 controls transport of the chemical chloride.
- FXYD2 controls transport of the chemical potassium(1+), sodium(1+) [PMID 2430951, 2477373, 2559024, 2838329, 8798450, 8918259 and 7 more].
- HCN4 controls transport of the chemical sodium(1+); potassium(1+) [PMID 9023774, 9230439, 9452476, 9831708, 10025409, 10219239 and 51 more].
- SLC12A1 controls transport of the chemical chloride, potassium(1+) [PMID 7629105, 8640224, 10617769, 12657561, 12739168]; sodium(1+) [PMID 7629105, 8640224].
- SLC12A6 controls transport of the chemical chloride, potassium(1+) [PMID 8663127, 10187864, 10347194, 10600773, 12106695, 12368912 and 3 more].
- Found in complexes with one another: ATP1A1, ATP1A2, ATP1A3, ATP1A4, ATP1B1, ATP1B2, ATP1B3, FXYD2 [PMID 14681455, 18075585, 19542013, 21228272, 25772291, 35803952 and 1 more].